Pathway figure: Proposed regulatory signaling network for HCV entry
Paper: Regulated Entry of Hepatitis C Virus into Hepatocytes. Zhijiang Miao, et al. Viruses. 2017 May;9(5):100. PMC5454413, F2
Candidate Homo sapiens genes, from OCR of the figure and alias matching: EGF, LDLR, EGFR, BMP7, BMP6, RHOA, HRAS, ICAM3, BMPR2, SMAD7, SMAD6, TRA, VLDLR
Candidate Mus musculus genes, from OCR of the figure and alias matching: Egf, Ldlr, Egfr, Bmp7, Bmp6, Rhoa, Hras, Bmpr2, Smad7, Smad6, Vldlr

Caption: A proposed regulatory signaling network for HCV entry. Signaling activation and entry receptors are indicated in the figure. Only the factors that are related to HCV entry are shown. Relationships between upstream and downstream factors are not limited to regulation; certain downstream factors may serve as a receptor for upstream factors. Specific colors indicate different pathways, while arrows and red lines indicate the main process of a pathway and an inhibitory feedback regulation, respectively. The outcome is shown at the end of each pathway. This network highlights that HCV entry is centrally regulated by EGFR and TGFβ-R. Abbreviations: NPC1L1, Niemann-Pick C1-like 1; Cdc42, cell division control protein 42 homolog; RhoA, Ras homolog gene family, member A; ROCK, Rho-associated protein kinase; LIMK, LIM domain kinase ; BMP, bone morphogenetic protein; BMPR, bone morphogenetic protein receptor; TfR, transferrin receptor 1; MEK, mitogen-activated protein kinase kinase; MAPK, mitogen-activated protein kinase; ERK, extracellular signal-regulated kinase; SMAD6/7, mothers against decapentaplegic homolog 6 and 7; DC-SIGN, dendritic cell-specific intercellular adhesion molecule 3-grabbing nonintegrin; ICAM3, intercellular adhesion molecule 3; PI3K, phosphatidylinositide 3-kinases; AKT, protein kinase B (PKB); IκK, IκB kinase; NF-κB, nuclear factor κ-light-chain-enhancer of activated B cells; HuR, human antigen R; SR-BI, scavenger receptor class B type I.
